Pathway figure: Mastocytosis: a mutated KIT receptor induced myeloproliferative disorder
Paper: Mastocytosis: a mutated KIT receptor induced myeloproliferative disorder. Anindya Chatterjee, et al. Oncotarget. 2015 Jul 30;6(21):18250-18264. PMC4621888, F1
Automatic matches of the figure's words to Homo sapiens gene names (unchecked): KIT, GAB2, RAC1, RHOA, PAK1, ROCK1, STAT1, STAT3, ASXL1, DNMT3A, TET2

Caption: PI3K mediated activation of RAS-MAPK-JNK pathway, AKT-ERK and ATK-mTORC2 pathway leads to survival of neoplastic MCs. Recent studies highlight newer pathways mediated by SHP2, FAK, ROCK are described with corresponding inhibitors that hold promise. (1) SHP2 and P13K/GAB2 induced AKT/ERK activation can be inhibited using SHP2 specific inhibitor IIBO8, (2) FAK/TIAM1/RAC1/PAK1 mediated nuclear translocation of active STAT5 in SM patients can be inhibited by targeting FAK and PAK1 (4) with inhibitors, (3) PI3K mediated activation of RAC1 via VAV1 can be targeted using novel RAC1 inhibitor Ehop-016, (5) PI3K/RHOA mediated activation of ROCK1 can be targeted by inhibitor H-1152 against ROCK1, (6) targeting PI3K using inhibitors that have shown promise in other malignancies [], (7) targeting AKT (GSK2141795), (8) inhibiting JAK with Roxolitinib, Lestaurtinib, Pacritinib, and (9) targeting epigenetic regulators ASXL1, DNMT3A and TET2 by 5-azacytidine (5′-AZA) and 5-aza-2′ deoxycytidine (Decitabine/DAC).
